# MAP3K2 (mitogen-activated protein kinase kinase kinase 2)

Organism: Homo sapiens
Source: PhosphoSitePlus regulatory sites

Modified sites with a known effect (5):
- S153 phosphorylation: AERKKRLsIIGPTSR | function: protein stabilization; ubiquitination | note: inhibits ubiquitination | PMID 37203562
- K260 methylation: PIFEKFGkGGTYPRR | function: molecular association, regulation; phosphorylation | process: carcinogenesis, induced; cell growth, induced; signaling pathway regulation | protein binding: PPP2R2A (disrupted) | note: induces MEK/ERK phosphorylation, Ras/Raf/MEK/ERK signaling pathway | PMID 24847881
- S520 phosphorylation: LSGTGMKsVTGTPYW | domain Pkinase | function: phosphorylation; enzymatic activity, induced | process: transcription, altered | note: Mutation of S520A inhibits activation and is the key residue.  Double mutation of T522A,T524A reduces activation effect.  T522A seems to have the least effect of the three single mutations.  The triple STT to AAA mutation is akin to kinase dead.  Activation leads to Erk5 and JNKK2 phosphorylation/activation. | PMID 16362041
- T522 phosphorylation: GTGMKSVtGTPYWMS | domain Pkinase | function: phosphorylation; enzymatic activity, induced | process: transcription, altered | note: Mutation of S520A inhibits activation and is the key residue.  Double mutation of T522A,T524A reduces activation effect.  T522A seems to have the least effect of the three single mutations.  The triple STT to AAA mutation is akin to kinase dead.  Activation leads to Erk5 and JNKK2 phosphorylation/activation. | PMID 16362041
- T524 phosphorylation: GMKSVTGtPYWMSPE | domain Pkinase | function: phosphorylation; enzymatic activity, induced | process: transcription, altered | note: Mutation of S520A inhibits activation and is the key residue.  Double mutation of T522A,T524A reduces activation effect.  T522A seems to have the least effect of the three single mutations.  The triple STT to AAA mutation is akin to kinase dead.  Activation leads to Erk5 and JNKK2 phosphorylation/activation. | PMID 16362041

Protein type: EC 2.7.11.25; KINASE; Kinase, protein; Protein kinase, STE; Protein kinase, Ser/Thr (non-receptor)
UniProt: Q9Y2U5
